MNXR153072: UDPgalactose:N-acetyl-D-glucosaminyl-1,3-D-galactosyl-1,4-D-glucosylceramide beta-D-galactosyltransferase

Reaction: UDP (MNXM1102128) + a beta-D-Gal-(1->3)-beta-D-GlcNAc-(1->3)-beta-D-Gal-(1->4)-beta-D-Glc-(1<->1')-Cer(d18:1(4E)) (MNXM1103929) = UDP-alpha-D-galactose (MNXM1104754) + Ceramidetrihexoside (MNXM729844)
Not balanced or not checked.
Compounds:
- UDP (MNXM1102128; chebi:58223), C9H11N2O12P2, charge -3, SMILES O=C1C=CN([C@@H]2O[C@H](COP(=O)([O-])OP(=O)([O-])[O-])[C@@H](O)[C@H]2O)C(=O)N1
- a beta-D-Gal-(1->3)-beta-D-GlcNAc-(1->3)-beta-D-Gal-(1->4)-beta-D-Glc-(1<->1')-Cer(d18:1(4E)) (MNXM1103929; chebi:17292), C45H79N2O23*, charge 0, SMILES [*]C(=O)N[C@@H](CO[C@@H]1O[C@H](CO)[C@@H](O[C@@H]2O[C@H](CO)[C@H](O)[C@H](O[C@@H]3O[C@H](CO)[C@@H](O)[C@H](O[C@@H]4O[C@H](CO)[C@H](O)[C@H](O)[C@H]4O)[C@H]3NC(C)=O)[C@H]2O)[C@H](O)[C@H]1O)[C@H](O)/C=C/CCCCCCCCCCCCC
- UDP-alpha-D-galactose (MNXM1104754; chebi:66914), C15H22N2O17P2, charge -2, SMILES O=C1C=CN([C@@H]2O[C@H](COP(=O)([O-])OP(=O)([O-])O[C@H]3O[C@H](CO)[C@H](O)[C@H](O)[C@H]3O)[C@@H](O)[C@H]2O)C(=O)N1
- Ceramidetrihexoside (MNXM729844; seedM:cpd02942), C39H69N2O18*, charge 0, SMILES [*]C(=O)N[C@@H](CO[C@@H]1O[C@H](CO)[C@@H](O[C@@H]2O[C@H](CO)[C@H](O)[C@H](O[C@@H]3O[C@H](CO)[C@@H](O)[C@H](O)[C@H]3NC(C)=O)[C@H]2O)[C@H](O)[C@H]1O)[C@H](O)/C=C/CCCCCCCCCCCCC
EC numbers: 2.4.1.86 (N-acetyl-beta-D-glucosaminide beta-(1,3)-galactosyltransferase)

The same reaction in each source database:
- ModelSEED rxn03162 (UDPgalactose:N-acetyl-D-glucosaminyl-1,3-D-galactosyl-1,4-D-glucosylceramide beta-D-galactosyltransferase; 1-4)galactosyltransferase; GalT-4; R04610; UDP-Gal:LcOse3Cer(beta; UDP-galactose:N-acetyl-D-glucosaminyl-(1->3)-D-galactosyl-(1->4)-D-glucosylceramide 3-beta-D-galactosyltransferase; UDP-galactose:N-acetyl-D-glucosaminyl-1,3-D-galactosyl-1,4-D-glucosylceramide beta-D-galactosyltransferase; UDP-galactose:N-acetyl-beta-D-glucosaminyl-(1->3)-beta-D-galactosyl-(1->4)-beta-D-glucosyl(1<->1)ceramide 3-beta-D-galactosyltransferase; UDP-galactose:N-acetyl-beta-D-glucosaminyl-(1->3)-beta-D-galactosyl-(1->4)-beta-D-glucosyl-(1<->1)-ceramide 3-beta-D-galactosyltransferase; UDP-galactose:N-acetyl-beta-D-glucosaminyl-(1->3)-beta-D-galactosyl-(1->4)-beta-D-glucosylceramide 3-beta-D-galactosyltransferase; UDPgalactose:N-acetyl-D-glucosaminyl-1,3-D-galactosyl-1,4-D-; glucosaminylgalactosylglucosylceramide 4-beta-galactosyltransferase; glucosaminylgalactosylglucosylceramide beta-galactosyltransferase; glucosylceramide beta-D-galactosyltransferase; lactotriaosylceramide 4-beta-galactosyltransferase; paragloboside synthase; uridine diphosphogalactose-acetyl-glucosaminylgalactosylglucosylceramide galactosyltransferase): UDP-galactose + Ceramidetrihexoside = UDP + Lc4Cer
- ModelSEED rxn48357: Ceramidetrihexoside + UDP-D-galactopyranose = UDP + Lc4Cer
